Pathway figure: WNT signaling at the intersection between neurogenesis and brain tumorigenesis
Paper: WNT signaling at the intersection between neurogenesis and brain tumorigenesis. Maisa I. Alkailani, et al. Front Mol Neurosci. 2022;15:1017568. PMC9577257, F2
Candidate Homo sapiens genes, from OCR of the figure and alias matching: APC, CTNNB1, DAAM1, DAAM2, RAC1, RHO, CDC42

Caption: Overview of WNT signaling pathways. In the ON state of the canonical pathway, the binding of WNT to frizzled (FZD) receptor and LRP on the plasma membrane results in activation of DVL protein in the form of polymerization. When polymerized, DVL adaptor proteins inhibit the destruction complex (Axin, GSK-3β, APC, and CKIα) function, leading to unphosphorylated β-catenin accumulation and nuclear translocation. In the nucleus, β-catenin acts as a transcriptional co-activator to TCF/LEF factors that, in turn, activate the transcription of WNT target genes. In the OFF state, there is no WNT ligand binding and no DVL polymerization and β-catenin undergoes phosphorylation by components of the destruction complex. This phosphorylation triggers ubiquitylation of β-catenin and its consequent proteasomal degradation. In WNT/PCP, the binding of WNT ligand to FZD receptor and the receptor tyrosine kinase-like orphan receptor (ROR) on the plasma membrane recruits and activates DVL protein. This binding initiates a cascade of signals via Rho or Rac GTPases to promote polarized cellular behaviors or promote cell survival by activating the transcription of AP1 target genes. The binding of the WNT ligand to the FZD receptor and ROR also activates the WNT/Ca2+signaling by G-protein-dependent release of Ca2+. The increase of intracellular calcium activates PKC and CAMKII. Increased Ca2+ can also activate calcineurin, leading to the accumulation of nuclear factor of activated T cells (NFAT) in the nucleus and promoting transcription of target genes.
